Curated chemical-gene interactions, Comparative Toxicogenomics Database (part 10 of 21)
Organism: Rattus norvegicus

- [the compound results in increased abundance of Cadmium] which results in increased expression of MIR336 mRNA (PMID 33652105)
- [the compound results in increased abundance of Cadmium] which results in increased expression of MIR34A mRNA (PMID 34558789)
- MIR34A mRNA affects the reaction [[the compound results in increased abundance of Cadmium] which results in decreased expression of MME protein] (PMID 34558789)
- MIR34A mRNA affects the reaction [[the compound results in increased abundance of Cadmium] which results in increased expression of NOX1 mRNA] (PMID 34558789)
- MIR34A mRNA affects the reaction [[the compound results in increased abundance of Cadmium] which results in increased expression of PTGS2 mRNA] (PMID 34558789)
- [the compound results in increased abundance of Cadmium] which results in increased expression of MIR3553 mRNA (PMID 33652105)
- [the compound results in increased abundance of Cadmium] which results in increased expression of MIR3557 mRNA (PMID 33652105)
- [the compound results in increased abundance of Cadmium] which affects the expression of MIR3558 mRNA (PMID 39119833)
- [the compound results in increased abundance of Cadmium] which results in increased expression of MIR3565 mRNA (PMID 33652105)
- [the compound results in increased abundance of Cadmium] which results in increased expression of MIR3573 mRNA (PMID 33652105)
- [the compound results in increased abundance of Cadmium] which results in increased expression of MIR3580 mRNA (PMID 33652105)
- [the compound results in increased abundance of Cadmium] which results in increased expression of MIR377 mRNA (PMID 33652105)
- [the compound results in increased abundance of Cadmium] which results in increased expression of MIR423 mRNA (PMID 33652105)
- [the compound results in increased abundance of Cadmium] which results in increased expression of MIR425 mRNA (PMID 33652105)
- [the compound results in increased abundance of Cadmium] which results in increased expression of MIR434 mRNA (PMID 33652105)
- [the compound results in increased abundance of Cadmium] which affects the expression of MIR463 mRNA (PMID 39119833)
- [the compound results in increased abundance of Cadmium] which affects the expression of MIR465 mRNA (PMID 39119833)
- [the compound results in increased abundance of Cadmium] which results in increased expression of MIR471 mRNA (PMID 33652105)
- [the compound results in increased abundance of Cadmium] which results in increased expression of MIR489 mRNA (PMID 33652105)
- [the compound results in increased abundance of Cadmium] which affects the expression of MIR497 mRNA (PMID 39119833)
- [the compound results in increased abundance of Cadmium] which results in increased expression of MIR499A mRNA (PMID 33652105)
- [the compound results in increased abundance of Cadmium] which results in increased expression of MIR500 mRNA (PMID 33652105)
- [the compound results in increased abundance of Cadmium] which results in increased expression of MIR503 mRNA (PMID 33652105)
- [the compound results in increased abundance of Cadmium] which results in increased expression of MIR505 mRNA (PMID 33652105)
- [the compound results in increased abundance of Cadmium] which results in decreased expression of MIR532 mRNA (PMID 33652105)
- [the compound results in increased abundance of Cadmium] which results in increased expression of MIR532 mRNA (PMID 33652105)
- [the compound results in increased abundance of Cadmium] which affects the expression of MIR539 mRNA (PMID 39119833)
- [the compound results in increased abundance of Cadmium] which results in increased expression of MIR541 mRNA (PMID 33652105)
- [the compound results in increased abundance of Cadmium] which results in increased expression of MIR598 mRNA (PMID 33652105)
- [the compound results in increased abundance of Cadmium] which results in decreased expression of MIR615 mRNA (PMID 33652105)
- [the compound results in increased abundance of Cadmium] which results in increased expression of MIR628 mRNA (PMID 33652105)
- [the compound results in increased abundance of Cadmium] which results in increased expression of MIR653 mRNA (PMID 33652105)
- [the compound results in increased abundance of Cadmium] which results in increased expression of MIR667 mRNA (PMID 33652105)
- [the compound results in increased abundance of Cadmium] which results in increased expression of MIR678 mRNA (PMID 33652105)
- [the compound results in increased abundance of Cadmium] which results in increased expression of MIR761 mRNA (PMID 33652105)
- [the compound results in increased abundance of Cadmium] which results in increased expression of MIR802 mRNA (PMID 33652105)
- [the compound results in increased abundance of Cadmium] which results in increased expression of MIR874 mRNA (PMID 33652105)
- [the compound results in increased abundance of Cadmium] which results in increased expression of MIR881 mRNA (PMID 33652105)
- [the compound results in increased abundance of Cadmium] which affects the expression of MIR92A2 mRNA (PMID 33652105)
- [the compound results in increased abundance of Cadmium] which results in increased expression of MIR92B mRNA (PMID 33652105)
- [the compound results in increased abundance of Cadmium] which affects the expression of MIR98 mRNA (PMID 39119833)
- [the compound results in increased abundance of Cadmium] which results in increased expression of MIR98 mRNA (PMID 33652105)
- [the compound results in increased abundance of Cadmium] which results in increased expression of MIRLET7G mRNA (PMID 33652105)
- [the compound results in increased abundance of Cadmium] which results in increased expression of MIRLET7I mRNA (PMID 33652105)
- [the compound results in increased abundance of Cadmium] which results in decreased expression of MKI67 protein (PMID 26935153)
- Decitabine inhibits the reaction [the compound results in increased expression of MKI67 protein] (PMID 22457795)
- Grape Seed Extract inhibits the reaction [[the compound results in increased abundance of Cadmium] which results in decreased expression of MKI67 protein] (PMID 26935153)
- [the compound results in increased abundance of Cadmium] which results in decreased expression of MKKS mRNA (PMID 39012411)
- [the compound results in increased abundance of Cadmium] which results in increased expression of MLC1 mRNA (PMID 39012411)
- acetovanillone inhibits the reaction [the compound results in increased expression of MLKL protein] (PMID 37002251)
- acetovanillone promotes the reaction [Carvedilol inhibits the reaction [the compound results in increased expression of MLKL protein]] (PMID 37002251)
- Carvedilol inhibits the reaction [the compound results in increased expression of MLKL protein] (PMID 37002251)
- Carvedilol promotes the reaction [acetovanillone inhibits the reaction [the compound results in increased expression of MLKL protein]] (PMID 37002251)
- [the compound results in increased abundance of Cadmium] which results in increased expression of MLPH mRNA (PMID 39012411)
- [the compound results in increased abundance of Cadmium] which results in increased expression of MLXIPL mRNA (PMID 39012411)
- [the compound results in increased abundance of Cadmium] which results in decreased expression of MME protein (PMID 34558789)
- [the compound results in increased abundance of Cadmium] which results in increased expression of MMP10 mRNA (PMID 39012411)
- Acetylcysteine inhibits the reaction [the compound results in increased expression of MMP2 mRNA] (PMID 36493885)
- [the compound results in increased abundance of Cadmium] which results in increased expression of MMP3 mRNA (PMID 39012411)
- Budesonide inhibits the reaction [the compound results in increased activity of MMP9 protein] (PMID 25313925)
- Budesonide promotes the reaction [Formoterol Fumarate inhibits the reaction [the compound results in increased activity of MMP9 protein]] (PMID 25313925)
- Formoterol Fumarate inhibits the reaction [the compound results in increased activity of MMP9 protein] (PMID 20826145, 25313925)
- Formoterol Fumarate promotes the reaction [Budesonide inhibits the reaction [the compound results in increased activity of MMP9 protein]] (PMID 25313925)
- [the compound results in increased abundance of Cadmium] which results in decreased expression of MN1 mRNA (PMID 39012411)
- [the compound co-treated with diallyl disulfide] results in increased expression of MOGS mRNA (PMID 31077537)
- [the compound results in increased abundance of Cadmium] which results in decreased expression of MPC1 mRNA (PMID 39012411)
- the compound inhibits the reaction [Trinitrobenzenesulfonic Acid results in increased activity of MPO protein] (PMID 17292349)
- [the compound results in increased abundance of Cadmium] which results in increased activity of MPO protein (PMID 31639282, 33280922, 38712533)
- Fatty Acids, Omega-3 inhibits the reaction [[[nickel chloride results in increased abundance of Nickel] co-treated with [the compound results in increased abundance of Cadmium]] results in increased activity of MPO protein] (PMID 31639282)
- [[nickel chloride results in increased abundance of Nickel] co-treated with [the compound results in increased abundance of Cadmium]] results in increased activity of MPO protein (PMID 31639282)
- Quercetin inhibits the reaction [the compound results in increased activity of MPO protein] (PMID 25064450)
- [the compound results in increased abundance of Cadmium] which results in decreased expression of MPPE1 mRNA (PMID 39012411)
- [the compound results in increased abundance of Cadmium] which results in increased expression of MPZL3 mRNA (PMID 39012411)
- [the compound results in increased abundance of Cadmium] which results in increased expression of MREG mRNA (PMID 39012411)
- [the compound results in increased abundance of Cadmium] which results in increased expression of MRGPRB5 mRNA (PMID 39012411)
- [the compound results in increased abundance of Cadmium] which results in increased expression of MS4A10 mRNA (PMID 39012411)
- [the compound results in increased abundance of Cadmium] which results in increased expression of MSANTD4 mRNA (PMID 39012411)
- [the compound results in increased abundance of Cadmium] which results in decreased expression of MSC mRNA (PMID 39012411)
- [the compound results in increased abundance of Cadmium] which results in decreased expression of MSH5 mRNA (PMID 39012411)
- [the compound results in increased abundance of Cadmium] which results in increased expression of MT1 mRNA (PMID 31390532)
- [the compound results in increased abundance of Cadmium] which results in increased expression of MT1 protein (PMID 31390532)
- Chlorogenic Acid inhibits the reaction [[the compound results in increased abundance of Cadmium] which results in increased expression of MT1 mRNA] (PMID 31390532)
- Chlorogenic Acid inhibits the reaction [[the compound results in increased abundance of Cadmium] which results in increased expression of MT1 protein] (PMID 31390532)
- [11-fluoro-7-(14,14,15,15-pentafluoro-6-methyl-10-thia-6-azapentadecyl)estra-1,3-5(10)-triene-3,17-diol co-treated with the compound] results in increased expression of MT1A mRNA (PMID 23135549)
- Acetylcysteine inhibits the reaction [the compound results in increased expression of MT1A mRNA] (PMID 9152014)
- Buthionine Sulfoximine promotes the reaction [the compound results in increased expression of MT1A mRNA] (PMID 9152014)
- the compound promotes the reaction [Ethinyl Estradiol results in increased expression of MT1A mRNA] (PMID 23135549)
- Ethinyl Estradiol promotes the reaction [the compound results in increased expression of MT1A mRNA] (PMID 23135549)
- [lead acetate co-treated with the compound] results in increased expression of MT1A mRNA (PMID 24184865)
- lead acetate promotes the reaction [the compound results in increased expression of MT1A mRNA] (PMID 19096765)
- MT1A protein affects the metabolism of the compound (PMID 15249216)
- MT1A protein results in decreased susceptibility to the compound (PMID 17443291)
- Zinc inhibits the reaction [the compound results in increased expression of MT1A mRNA] (PMID 20096345)
- [Zinc Sulfate co-treated with the compound] results in increased expression of MT1A mRNA (PMID 2219126)
- Acetylcysteine inhibits the reaction [[[the compound results in increased abundance of Cadmium] which co-treated with hydroquinone] results in increased expression of MT2A mRNA] (PMID 33188856)
- Acetylcysteine inhibits the reaction [[the compound results in increased abundance of Cadmium] which results in increased expression of MT2A mRNA] (PMID 33188856)
- [[the compound results in increased abundance of Cadmium] which co-treated with hydroquinone] results in increased expression of MT2A mRNA (PMID 33188856)
- [the compound results in increased abundance of Cadmium] which results in increased expression of MT2A mRNA (PMID 33188856, 39012411)
- [lead acetate co-treated with the compound] results in increased expression of MT2A mRNA (PMID 24184865)
- lead acetate promotes the reaction [the compound results in increased expression of MT2A mRNA] (PMID 19096765)
- MT2A protein results in decreased susceptibility to the compound (PMID 17443291)
- Zinc inhibits the reaction [the compound results in increased expression of MT2A] (PMID 20096345)
- [the compound results in increased abundance of Cadmium] which results in decreased expression of MTMR10 mRNA (PMID 39012411)
- [the compound results in increased abundance of Cadmium] which results in decreased expression of MTMR4 mRNA (PMID 39012411)
- 1,2-bis(2-aminophenoxy)ethane N,N,N',N'-tetraacetic acid acetoxymethyl ester inhibits the reaction [the compound results in increased phosphorylation of MTOR protein] (PMID 21544200)
- Acetylcysteine inhibits the reaction [the compound results in increased phosphorylation of MTOR protein] (PMID 21195169)
- Egtazic Acid inhibits the reaction [the compound results in increased phosphorylation of MTOR protein] (PMID 21544200)
- MTOR protein promotes the reaction [the compound results in increased phosphorylation of and results in decreased methylation of PPP2CA protein] (PMID 26046303)
- Trifluoperazine inhibits the reaction [the compound results in increased phosphorylation of MTOR protein] (PMID 21544200)
- [the compound results in increased abundance of Cadmium] which results in decreased expression of MXD4 mRNA (PMID 39012411)
- [the compound results in increased abundance of Cadmium] which results in decreased expression of MXRA8 mRNA (PMID 39012411)
- [the compound results in increased abundance of Cadmium] which results in decreased expression of MYBPC3 mRNA (PMID 39012411)
- Selenium inhibits the reaction [the compound results in increased expression of MYC protein] (PMID 16600092)
- Sodium Selenite inhibits the reaction [the compound results in increased expression of MYC mRNA] (PMID 11769627)
- TCF4 promotes the reaction [the compound results in increased expression of MYC mRNA] (PMID 20459685)
- agomelatine inhibits the reaction [[the compound results in increased abundance of Cadmium] which results in increased expression of MYD88 protein] (PMID 36356678)
- [the compound results in increased abundance of Cadmium] which results in increased expression of MYD88 protein (PMID 36356678)
- [the compound results in increased abundance of Cadmium] which results in increased expression of MYF5 mRNA (PMID 39012411)
- [the compound results in increased abundance of Cadmium] which results in increased expression of MYH1 mRNA (PMID 39012411)
- Trifluoperazine inhibits the reaction [the compound results in increased phosphorylation of MYL9 protein] (PMID 19233221)
- [the compound results in increased abundance of Cadmium] which results in increased expression of MYO1G mRNA (PMID 39012411)
- [the compound results in increased abundance of Cadmium] which results in increased expression of MYOC mRNA (PMID 39012411)
- [the compound results in increased abundance of Cadmium] which results in increased expression of NAA40 mRNA (PMID 39012411)
- [the compound results in increased abundance of Cadmium] which results in increased expression of NABP1 mRNA (PMID 39012411)
- [the compound results in increased abundance of Cadmium] which results in increased activity of NAGLU protein (PMID 33280922)
- [the compound results in increased abundance of Cadmium] which results in decreased expression of NAMPT mRNA (PMID 39012411)
- [the compound results in increased abundance of Cadmium] which results in increased expression of NAT8 mRNA (PMID 39012411)
- [the compound results in increased abundance of Cadmium] which results in decreased expression of NBL1 mRNA (PMID 39012411)
- Acetylcysteine inhibits the reaction [the compound results in increased expression of NCF1 protein] (PMID 21195169)
- AICA ribonucleotide inhibits the reaction [the compound results in increased expression of NCF1 protein] (PMID 21195169)
- PTEN inhibits the reaction [the compound results in increased expression of NCF1 protein] (PMID 21195169)
- Sirolimus inhibits the reaction [the compound results in increased expression of NCF1 protein] (PMID 21195169)
- Acetylcysteine inhibits the reaction [the compound results in increased expression of NCF2 protein] (PMID 21195169)
- AICA ribonucleotide inhibits the reaction [the compound results in increased expression of NCF2 protein] (PMID 21195169)
- PTEN inhibits the reaction [the compound results in increased expression of NCF2 protein] (PMID 21195169)
- Sirolimus inhibits the reaction [the compound results in increased expression of NCF2 protein] (PMID 21195169)
- Acetylcysteine inhibits the reaction [the compound results in increased expression of NCF4 protein] (PMID 21195169)
- AICA ribonucleotide inhibits the reaction [the compound results in increased expression of NCF4 protein] (PMID 21195169)
- PTEN inhibits the reaction [the compound results in increased expression of NCF4 protein] (PMID 21195169)
- Sirolimus inhibits the reaction [the compound results in increased expression of NCF4 protein] (PMID 21195169)
- [the compound results in increased abundance of Cadmium] which results in decreased expression of NCOA6 mRNA (PMID 39012411)
- [the compound results in increased abundance of Cadmium] which results in decreased expression of NDST2 mRNA (PMID 39012411)
- [the compound results in increased abundance of Cadmium] which results in decreased expression of NECTIN2 mRNA (PMID 39012411)
- [sodium arsenite co-treated with lead acetate co-treated with the compound] results in decreased expression of NEFM protein (PMID 23680456)
- [the compound results in increased abundance of Cadmium] which results in decreased expression of NEK1 mRNA (PMID 39012411)
- [the compound results in increased abundance of Cadmium] which results in increased expression of NEK11 mRNA (PMID 39012411)
- [the compound results in increased abundance of Cadmium] which results in decreased expression of NES mRNA (PMID 39012411)
- [the compound results in increased abundance of Cadmium] which results in increased expression of NEU2 mRNA (PMID 39012411)
- [the compound results in increased abundance of Cadmium] which results in decreased expression of NF2 mRNA (PMID 39012411)
- 3,3',4,5'-tetrahydroxystilbene inhibits the reaction [the compound affects the expression of and affects the localization of NFE2L2 protein] (PMID 31496657)
- 3,3',4,5'-tetrahydroxystilbene inhibits the reaction [the compound results in decreased expression of NFE2L2 mRNA] (PMID 31496657)
- acetovanillone inhibits the reaction [the compound results in decreased expression of NFE2L2 mRNA] (PMID 37002251)
- acetovanillone inhibits the reaction [the compound results in decreased expression of NFE2L2 protein] (PMID 37002251)
- acetovanillone promotes the reaction [Carvedilol inhibits the reaction [the compound results in decreased expression of NFE2L2 mRNA]] (PMID 37002251)
- agomelatine inhibits the reaction [[the compound results in increased abundance of Cadmium] which results in decreased expression of NFE2L2 mRNA] (PMID 37819390)
- Bacitracin promotes the reaction [[the compound results in increased abundance of Cadmium] which results in increased expression of NFE2L2 mRNA] (PMID 30696534)
- brusatol inhibits the reaction [[the compound results in increased abundance of Cadmium] which affects the localization of NFE2L2 protein] (PMID 34695510)
- the compound affects the expression of and affects the localization of NFE2L2 protein (PMID 31496657)
- [the compound results in increased abundance of Cadmium] which affects the expression of NFE2L2 mRNA (PMID 34695510)
- [the compound results in increased abundance of Cadmium] which results in decreased expression of NFE2L2 mRNA (PMID 32781062, 37819390, 38595292)
- [the compound results in increased abundance of Cadmium] which results in decreased expression of NFE2L2 protein (PMID 36718047, 36868496, 38595292)
- [the compound results in increased abundance of Cadmium] which results in increased expression of and affects the localization of NFE2L2 protein (PMID 34695510)
- [the compound results in increased abundance of Cadmium] which results in increased expression of NFE2L2 mRNA (PMID 30696534)
- [the compound results in increased abundance of Cadmium] which results in increased expression of NFE2L2 protein (PMID 30696534)
- Carvedilol inhibits the reaction [the compound results in decreased expression of NFE2L2 mRNA] (PMID 37002251)
- Carvedilol inhibits the reaction [the compound results in decreased expression of NFE2L2 protein] (PMID 37002251)
- Carvedilol promotes the reaction [acetovanillone inhibits the reaction [the compound results in decreased expression of NFE2L2 mRNA]] (PMID 37002251)
- dendropanoxide inhibits the reaction [[the compound results in increased abundance of Cadmium] which results in decreased expression of NFE2L2 protein] (PMID 36718047)
- Docosahexaenoic Acids inhibits the reaction [the compound results in increased activity of NFE2L2 protein] (PMID 34405727)
- Docosahexaenoic Acids inhibits the reaction [the compound results in increased expression of and results in increased activity of NFE2L2 protein] (PMID 34405727)
- [lead chloride co-treated with the compound co-treated with Mercuric Chloride co-treated with sodium arsenite] results in increased expression of NFE2L2 protein (PMID 36646412)
- NFE2L2 protein affects the reaction [[the compound results in increased abundance of Cadmium] which results in increased expression of NQO1 protein] (PMID 34695510)
- NFE2L2 protein affects the reaction [[the compound results in increased abundance of Cadmium] which results in increased expression of SQSTM1 protein] (PMID 34695510)
- NFE2L2 protein results in decreased susceptibility to the compound (PMID 19682480)
- [protocatechuic acid co-treated with the compound] results in increased expression of NFE2L2 mRNA (PMID 32392679)
- Qing Ye Dan inhibits the reaction [the compound affects the localization of NFE2L2 protein] (PMID 28992620)
- Quercetin inhibits the reaction [the compound results in decreased expression of NFE2L2 protein] (PMID 37460789)
- resolvin D1 inhibits the reaction [the compound results in increased activity of NFE2L2 protein] (PMID 34405727)
- resolvin D1 inhibits the reaction [the compound results in increased expression of and results in increased activity of NFE2L2 protein] (PMID 34405727)
- Silymarin inhibits the reaction [[the compound results in increased abundance of Cadmium] which results in decreased expression of NFE2L2 protein] (PMID 36718047)
- [Sodium Selenite co-treated with zinc chloride] inhibits the reaction [[lead chloride co-treated with the compound co-treated with Mercuric Chloride co-treated with sodium arsenite] results in increased expression of NFE2L2 protein] (PMID 36646412)
- Trehalose analog inhibits the reaction [the compound results in increased localization of NFE2L2 protein] (PMID 31650140)
- Triiodothyronine inhibits the reaction [[the compound results in increased abundance of Cadmium] which results in decreased expression of NFE2L2 protein] (PMID 36868496)
- ursodoxicoltaurine affects the reaction [[the compound results in increased abundance of Cadmium] which results in increased expression of NFE2L2 protein] (PMID 30696534)
- ursodoxicoltaurine promotes the reaction [[the compound results in increased abundance of Cadmium] which results in increased expression of NFE2L2 mRNA] (PMID 30696534)
- wogonin inhibits the reaction [[the compound results in increased abundance of Cadmium] which results in decreased expression of NFE2L2 mRNA] (PMID 32781062)
- [the compound results in increased abundance of Cadmium] which results in decreased expression of NFIB mRNA (PMID 39012411)
- 3-(4-methylphenylsulfonyl)-2-propenenitrile inhibits the reaction [the compound results in increased degradation of NFKBIA protein] (PMID 10636889)
- acetovanillone inhibits the reaction [the compound results in decreased expression of NFKBIA protein] (PMID 37002251)
- acetovanillone promotes the reaction [Carvedilol inhibits the reaction [the compound results in decreased expression of NFKBIA protein]] (PMID 37002251)
- Acetylcysteine inhibits the reaction [the compound results in increased degradation of NFKBIA protein] (PMID 10636889)
- Butylated Hydroxytoluene inhibits the reaction [the compound results in decreased phosphorylation of NFKBIA protein] (PMID 16478757)
- [the compound co-treated with diallyl disulfide] results in increased expression of NFKBIA mRNA (PMID 31077537)
- Carvedilol inhibits the reaction [the compound results in decreased expression of NFKBIA protein] (PMID 37002251)
- Carvedilol promotes the reaction [acetovanillone inhibits the reaction [the compound results in decreased expression of NFKBIA protein]] (PMID 37002251)
- pyrrolidine dithiocarbamic acid inhibits the reaction [the compound results in increased degradation of NFKBIA protein] (PMID 10636889)
- U 78517F inhibits the reaction [the compound results in decreased phosphorylation of NFKBIA protein] (PMID 16478757)
- [the compound results in increased abundance of Cadmium] which results in decreased expression of NGF mRNA (PMID 39012411)
- [the compound results in increased abundance of Cadmium] which results in increased expression of NINJ2 mRNA (PMID 39012411)
- [the compound results in increased abundance of Cadmium] which results in increased expression of NKG7 mRNA (PMID 39012411)
- [the compound results in increased abundance of Cadmium] which results in increased expression of NLRP3 mRNA (PMID 34510229)
- [the compound results in increased abundance of Cadmium] which results in increased expression of NLRP3 protein (PMID 34510229, 35384154)
- galangin inhibits the reaction [[the compound results in increased abundance of Cadmium] which results in increased expression of NLRP3 protein] (PMID 35384154)
- [the compound results in increased abundance of Cadmium] which results in decreased expression of NME8 mRNA (PMID 39012411)
- [the compound results in increased abundance of Cadmium] which results in decreased expression of NOCT mRNA (PMID 39012411)
- [the compound results in increased abundance of Cadmium] which results in increased expression of NOS1 mRNA (PMID 39012411)
- Melatonin inhibits the reaction [the compound results in increased expression of NOS1 mRNA] (PMID 16948784)
- acetovanillone inhibits the reaction [the compound results in increased expression of NOS2 protein] (PMID 37002251)
- acetovanillone promotes the reaction [Carvedilol inhibits the reaction [the compound results in increased expression of NOS2 protein]] (PMID 37002251)
- [the compound results in increased abundance of Cadmium] which results in increased expression of NOS2 mRNA (PMID 37244046)
- [the compound results in increased abundance of Cadmium] which results in increased expression of NOS2 protein (PMID 37244046)
- Calcium Carbonate promotes the reaction [Cholecalciferol inhibits the reaction [[the compound results in increased abundance of Cadmium] which results in increased expression of NOS2 mRNA]] (PMID 37244046)
- Calcium Carbonate promotes the reaction [Cholecalciferol inhibits the reaction [[the compound results in increased abundance of Cadmium] which results in increased expression of NOS2 protein]] (PMID 37244046)
- Carvedilol inhibits the reaction [the compound results in increased expression of NOS2 protein] (PMID 37002251)
- Carvedilol promotes the reaction [acetovanillone inhibits the reaction [the compound results in increased expression of NOS2 protein]] (PMID 37002251)
- Cholecalciferol inhibits the reaction [[the compound results in increased abundance of Cadmium] which results in increased expression of NOS2 mRNA] (PMID 37244046)
- Cholecalciferol inhibits the reaction [[the compound results in increased abundance of Cadmium] which results in increased expression of NOS2 protein] (PMID 37244046)
- lipopolysaccharide, Escherichia coli O111 B4 promotes the reaction [the compound results in increased expression of NOS2 mRNA] (PMID 25446329)
- Melatonin inhibits the reaction [the compound affects the expression of NOS2 mRNA] (PMID 16948784)
- protocatechuic acid inhibits the reaction [the compound results in increased expression of NOS2 mRNA] (PMID 32392679)
- [Silicon Dioxide analog co-treated with the compound] results in increased expression of NOS2 protein (PMID 22898625)
- Telmisartan inhibits the reaction [the compound results in increased expression of NOS2 protein] (PMID 21819444)
- [the compound results in increased abundance of Cadmium] which results in increased cleavage of NOTCH1 protein (PMID 30794693)
- N-(N-(3,5-difluorophenacetyl)alanyl)phenylglycine tert-butyl ester inhibits the reaction [[the compound results in increased abundance of Cadmium] which results in increased cleavage of NOTCH1 protein] (PMID 30794693)

Compound: Cadmium Chloride (MeSH D019256)
